# Neuraminidase (gene NA, UniProt P67923, HMDBP14234)

Organism: Influenza B virus (STRAIN B/LENINGRAD/179/86)
EC: 3.2.1.18
Specific function: Catalyzes the removal of terminal sialic acid residues from viral and cellular glycoconjugates. Cleaves off the terminal sialic acids on the glycosylated HA during virus budding to facilitate virus release. Additionally helps virus spread through the circulation by further removing sialic acids from the cell surface. These cleavages prevent self-aggregation and ensure the efficient spread of the progeny virus from cell to cell. Otherwise, infection would be limited to one round of replication. Described as a receptor-destroying enzyme because it cleaves a terminal sialic acid from the cellular receptors. May facilitate viral invasion of the upper airways by cleaving the sialic acid moieties on the mucin of the airway epithelial cells. Likely to plays a role in the budding process through its association with lipid rafts during intracellular transport. May additionally display a raft-association independent effect on budding. Plays a role in the determination of host range restriction on replication and virulence. Sialidase activity in late endosome/lysosome traffic seems to enhance virus replication.
Domains: Neur (PF00064)

## Gene Ontology
Biological process: carbohydrate metabolic process; viral budding from plasma membrane
Cellular component: host cell plasma membrane; integral to membrane; virion membrane
Molecular function: exo-alpha-(2->8)-sialidase activity; exo-alpha-(2->6)-sialidase activity; exo-alpha-(2->3)-sialidase activity; metal ion binding

## References
PMID 1695410, PMID 16192481